Relations of Homo sapiens SIN3A in PhosphoSitePlus, through Pathway Commons

SIN3A has its phosphorylation controlled by CHEK1 [PMID 21712546, 21851590, 21983960].